Source: MetaCyc pathway diagram

Processes:
1. O2 + myo-inositol => D-glucopyranuronate + H2O + H+
   catalysed by: myo-inositol oxygenase
2. ATP + D-glucopyranuronate => ADP + H+ + α-D-glucuronate 1-phosphate
   catalysed by: glucuronokinase; glucuronokinase (needs or is activated by Mg2+) (inhibited by ADP, α-D-glucuronate 1-phosphate, UDP-α-D-glucuronate, GDP); glucuronokinase (needs or is activated by Mn2+, Mg2+, Co2+)
3. H+ + UTP + α-D-glucuronate 1-phosphate <=> diphosphate + UDP-α-D-glucuronate
   catalysed by: UDP-L-arabinose pyrophosphorylase [multifunctional]; UDP-sugar pyrophosphorylase; UDP-D-glucuronate pyrophosphorylase (needs or is activated by Mg2+)

Pathway name: UDP-α-D-glucuronate biosynthesis (from myo-inositol)

Identifier: PWY-4841
